Pioglitazone (part 2 of 2)
Rattus norvegicus, Comparative Toxicogenomics Database, MeSH D000077205

- 2-chloro-5-nitrobenzanilide inhibits the reaction [Pioglitazone results in decreased apoptotic process], in Myocytes, Cardiac (PMID 28744220)
- [naringin co-treated with Pioglitazone] inhibits the reaction [Quinolinic Acid results in increased apoptotic process], in Corpus Striatum (PMID 30130594)
- Pioglitazone inhibits the reaction [Quinolinic Acid results in increased apoptotic process], in Corpus Striatum (PMID 30130594)
- Pioglitazone results in decreased apoptotic process, in Myocytes, Cardiac (PMID 28744220)
- T 0070907 inhibits the reaction [Pioglitazone results in decreased apoptotic process], in Myocytes, Cardiac (PMID 28744220)
- Pioglitazone inhibits the reaction [Fructose results in decreased cell redox homeostasis], in Liver (PMID 25679220)
- Pioglitazone inhibits the reaction [[Fructose results in decreased cell redox homeostasis] which results in decreased abundance of Sulfhydryl Compounds], in Liver (PMID 25679220)
- Pioglitazone inhibits the reaction [[Dietary Fats co-treated with Fructose] results in increased cholesterol biosynthetic process], in Serum (PMID 30343038)
- Pioglitazone inhibits the reaction [[Streptozocin co-treated with Dietary Fats] results in increased cholesterol biosynthetic process], in Plasma (PMID 27350165)
- Pioglitazone inhibits the reaction [Fructose results in decreased cholesterol homeostasis], in Serum (PMID 25679220)
- Pioglitazone inhibits the reaction [[Fructose results in decreased cholesterol homeostasis] which results in decreased abundance of Cholesterol, HDL], in Serum (PMID 25679220)
- Pioglitazone inhibits the reaction [[Fructose results in decreased cholesterol homeostasis] which results in increased abundance of Cholesterol], in Serum (PMID 25679220)
- Pioglitazone inhibits the reaction [[Streptozocin affects cholesterol metabolic process] which results in decreased abundance of Cholesterol, HDL], in Plasma (PMID 37044004)
- Pioglitazone inhibits the reaction [[Streptozocin affects cholesterol metabolic process] which results in increased abundance of Cholesterol], in Plasma (PMID 37044004)
- Pioglitazone inhibits the reaction [[Streptozocin affects cholesterol metabolic process] which results in increased abundance of Cholesterol, LDL], in Plasma (PMID 37044004)
- Pioglitazone inhibits the reaction [[Dietary Fats co-treated with Fructose] results in increased collagen fibril organization], in Aorta (PMID 30343038)
- Fenofibrate promotes the reaction [Pioglitazone inhibits the reaction [[Doxorubicin affects creatinine metabolic process] which results in increased abundance of Creatinine]], in Serum (PMID 36988379)
- Pioglitazone inhibits the reaction [[Doxorubicin affects creatinine metabolic process] which results in increased abundance of Creatinine], in Serum (PMID 36988379)
- Pioglitazone promotes the reaction [Fenofibrate inhibits the reaction [[Doxorubicin affects creatinine metabolic process] which results in increased abundance of Creatinine]], in Serum (PMID 36988379)
- [Fenofibrate co-treated with Pioglitazone] inhibits the reaction [[Doxorubicin results in increased detection of oxidative stress] which results in increased abundance of 8-Hydroxy-2'-Deoxyguanosine], in Kidney (PMID 36988379)
- Fenofibrate promotes the reaction [Pioglitazone inhibits the reaction [[Doxorubicin results in increased detection of oxidative stress] which results in decreased abundance of Glutathione]], in Kidney (PMID 36988379)
- Fenofibrate promotes the reaction [Pioglitazone inhibits the reaction [[Doxorubicin results in increased detection of oxidative stress] which results in increased abundance of Malondialdehyde]], in Kidney (PMID 36988379)
- Pioglitazone inhibits the reaction [[Doxorubicin results in increased detection of oxidative stress] which results in decreased abundance of Glutathione], in Kidney (PMID 36988379)
- Pioglitazone inhibits the reaction [[Doxorubicin results in increased detection of oxidative stress] which results in increased abundance of 8-Hydroxy-2'-Deoxyguanosine], in Kidney (PMID 36988379)
- Pioglitazone inhibits the reaction [[Doxorubicin results in increased detection of oxidative stress] which results in increased abundance of Malondialdehyde], in Kidney (PMID 36988379)
- Pioglitazone promotes the reaction [Fenofibrate inhibits the reaction [[Doxorubicin results in increased detection of oxidative stress] which results in decreased abundance of Glutathione]], in Kidney (PMID 36988379)
- Pioglitazone promotes the reaction [Fenofibrate inhibits the reaction [[Doxorubicin results in increased detection of oxidative stress] which results in increased abundance of Malondialdehyde]], in Kidney (PMID 36988379)
- Pioglitazone inhibits the reaction [propionic acid results in decreased exploration behavior] (PMID 31348919)
- Pioglitazone inhibits the reaction [[Streptozocin co-treated with Dietary Fats] affects glucose metabolic process], in Blood (PMID 27350165)
- Pioglitazone inhibits the reaction [[Streptozocin co-treated with Dietary Fats] affects glucose metabolic process], in Plasma (PMID 27350165)
- [naringin co-treated with Pioglitazone] inhibits the reaction [Quinolinic Acid results in decreased glutathione biosynthetic process], in Corpus Striatum (PMID 30130594)
- Pioglitazone inhibits the reaction [[Dietary Fats co-treated with Fructose] results in decreased glutathione biosynthetic process], in Aorta (PMID 30343038)
- Pioglitazone inhibits the reaction [Quinolinic Acid results in decreased glutathione biosynthetic process], in Corpus Striatum (PMID 30130594)
- Pioglitazone inhibits the reaction [[Streptozocin co-treated with Dietary Fats] results in decreased glutathione biosynthetic process], in Heart (PMID 24001619)
- Pioglitazone inhibits the reaction [[Streptozocin co-treated with Dietary Fats] results in decreased glutathione biosynthetic process], in Liver (PMID 24001619)
- Pioglitazone inhibits the reaction [[Streptozocin co-treated with Niacinamide] results in decreased glutathione biosynthetic process], in Liver (PMID 29247773)
- Pioglitazone inhibits the reaction [propionic acid results in increased glutathione metabolic process], in Cerebellum (PMID 31348919)
- Pioglitazone inhibits the reaction [propionic acid results in increased glutathione metabolic process], in Brain Stem (PMID 31348919)
- Pioglitazone inhibits the reaction [propionic acid results in increased glutathione metabolic process], in Prefrontal Cortex (PMID 31348919)
- Pioglitazone inhibits the reaction [[propionic acid results in increased glutathione metabolic process] which results in decreased abundance of Glutathione], in Cerebellum (PMID 31348919)
- Pioglitazone inhibits the reaction [[propionic acid results in increased glutathione metabolic process] which results in decreased abundance of Glutathione], in Brain Stem (PMID 31348919)
- Pioglitazone inhibits the reaction [[propionic acid results in increased glutathione metabolic process] which results in decreased abundance of Glutathione], in Prefrontal Cortex (PMID 31348919)
- Pioglitazone inhibits the reaction [[Streptozocin affects glutathione metabolic process] which results in decreased abundance of Glutathione], in Pancreas (PMID 29233026)
- Pioglitazone inhibits the reaction [[Streptozocin co-treated with Dietary Fats] results in decreased glutathione peroxidase activity], in Liver (PMID 24001619, 27350165)
- Pioglitazone inhibits the reaction [[Streptozocin co-treated with Dietary Fats] results in decreased glutathione peroxidase activity], in Heart (PMID 24001619)
- Pioglitazone inhibits the reaction [[Streptozocin co-treated with Dietary Fats] results in decreased glycogen biosynthetic process], in Liver (PMID 27350165)
- [naringin co-treated with Pioglitazone] inhibits the reaction [Quinolinic Acid results in decreased grooming behavior] (PMID 30130594)
- Pioglitazone inhibits the reaction [Quinolinic Acid results in decreased grooming behavior] (PMID 30130594)
- [naringin co-treated with Pioglitazone] inhibits the reaction [Quinolinic Acid results in increased inflammatory response], in Corpus Striatum (PMID 30130594)
- Pioglitazone inhibits the reaction [Quinolinic Acid results in increased inflammatory response], in Corpus Striatum (PMID 30130594)
- Pioglitazone inhibits the reaction [[Streptozocin co-treated with Dietary Fats] results in increased L-aspartate:2-oxoglutarate aminotransferase activity], in Liver (PMID 27350165)
- Pioglitazone inhibits the reaction [[Dietary Fats co-treated with Fructose] results in increased leukocyte migration involved in inflammatory response], in Aorta (PMID 30343038)
- [naringin co-treated with Pioglitazone] inhibits the reaction [Quinolinic Acid results in increased lipid catabolic process], in Corpus Striatum (PMID 30130594)
- Pioglitazone inhibits the reaction [[Dietary Fats co-treated with Fructose] results in increased lipid catabolic process], in Aorta (PMID 30343038)
- Pioglitazone inhibits the reaction [Quinolinic Acid results in increased lipid catabolic process], in Corpus Striatum (PMID 30130594)
- Pioglitazone inhibits the reaction [[Streptozocin affects lipid catabolic process] which results in increased abundance of Malondialdehyde], in Pancreas (PMID 29233026)
- Pioglitazone inhibits the reaction [[Streptozocin co-treated with Niacinamide] results in increased lipid catabolic process], in Liver (PMID 29247773)
- Pioglitazone inhibits the reaction [Fructose results in increased lipid oxidation], in Liver (PMID 25679220)
- Pioglitazone inhibits the reaction [[Fructose results in increased lipid oxidation] which results in increased abundance of Thiobarbituric Acid Reactive Substances], in Liver (PMID 25679220)
- Pioglitazone inhibits the reaction [propionic acid results in increased lipid oxidation], in Cerebellum (PMID 31348919)
- Pioglitazone inhibits the reaction [propionic acid results in increased lipid oxidation], in Brain Stem (PMID 31348919)
- Pioglitazone inhibits the reaction [propionic acid results in increased lipid oxidation], in Prefrontal Cortex (PMID 31348919)
- Pioglitazone inhibits the reaction [[propionic acid results in increased lipid oxidation] which results in increased abundance of Thiobarbituric Acid Reactive Substances], in Cerebellum (PMID 31348919)
- Pioglitazone inhibits the reaction [[propionic acid results in increased lipid oxidation] which results in increased abundance of Thiobarbituric Acid Reactive Substances], in Brain Stem (PMID 31348919)
- Pioglitazone inhibits the reaction [[propionic acid results in increased lipid oxidation] which results in increased abundance of Thiobarbituric Acid Reactive Substances], in Prefrontal Cortex (PMID 31348919)
- [naringin co-treated with Pioglitazone] inhibits the reaction [Quinolinic Acid results in decreased locomotion involved in locomotory behavior] (PMID 30130594)
- Pioglitazone inhibits the reaction [Quinolinic Acid results in decreased locomotion involved in locomotory behavior] (PMID 30130594)
- Pioglitazone results in decreased MAPK cascade, in Hippocampus (PMID 16386242)
- Pioglitazone affects the reaction [Gentamicins affects membrane lipid catabolic process], in Kidney (PMID 20435566)
- Pioglitazone inhibits the reaction [Fructose results in increased negative regulation of nitric oxide biosynthetic process], in Serum (PMID 25679220)
- Pioglitazone results in increased negative regulation of oxidative phosphorylation, in Mitochondria, Liver (PMID 29743445)
- [naringin co-treated with Pioglitazone] inhibits the reaction [Quinolinic Acid results in decreased neuromuscular process controlling balance] (PMID 30130594)
- Pioglitazone results in decreased neuromuscular process controlling balance (PMID 30130594)
- [naringin co-treated with Pioglitazone] inhibits the reaction [Quinolinic Acid results in increased nitric oxide biosynthetic process], in Corpus Striatum (PMID 30130594)
- Pioglitazone inhibits the reaction [[Dietary Fats co-treated with Fructose] results in increased nitric oxide biosynthetic process], in Aorta (PMID 30343038)
- Pioglitazone inhibits the reaction [Quinolinic Acid results in increased nitric oxide biosynthetic process], in Corpus Striatum (PMID 30130594)
- Pioglitazone affects positive regulation of angiogenesis, in Capillaries (PMID 22456468)
- Pioglitazone inhibits the reaction [Diethylhexyl Phthalate results in increased positive regulation of epithelial to mesenchymal transition], in Kidney Tubules, Epithelial Cells (PMID 29669060)
- Pioglitazone inhibits the reaction [propionic acid results in increased positive regulation of locomotion involved in locomotory behavior] (PMID 31348919)
- [LEPR gene mutant form results in increased susceptibility to Pioglitazone] which results in increased positive regulation of mitochondrial membrane permeability, in Mitochondria, Liver (PMID 29743445)
- Pioglitazone results in decreased positive regulation of mitochondrial membrane potential, in Mitochondria, Liver (PMID 29743445)
- Pioglitazone inhibits the reaction [Fructose results in increased positive regulation of nitric oxide biosynthetic process], in Liver (PMID 25679220)
- Pioglitazone affects regulation of blood pressure, in Cardiovascular System (PMID 16405447)
- [Pioglitazone co-treated with Simvastatin] affects regulation of blood pressure, in Cardiovascular System (PMID 16405447)
- Pioglitazone results in decreased regulation of vascular endothelial growth factor production, in Plasma (PMID 22456468)
- Pioglitazone results in decreased response to oxidative stress, in Hippocampus (PMID 16386242)
- [geraniol results in increased response to xenobiotic stimulus] which results in increased susceptibility to Pioglitazone, in Tissues (PMID 25679220)
- Pioglitazone inhibits the reaction [propionic acid results in decreased social behavior] (PMID 31348919)
- Pioglitazone inhibits the reaction [[Streptozocin co-treated with Dietary Fats] results in decreased superoxide dismutase activity], in Heart (PMID 24001619)
- Pioglitazone inhibits the reaction [[Streptozocin co-treated with Dietary Fats] results in decreased superoxide dismutase activity], in Liver (PMID 24001619, 27350165)
- Pioglitazone inhibits the reaction [[Streptozocin co-treated with Niacinamide] results in decreased superoxide dismutase activity], in Liver (PMID 29247773)
- Pioglitazone inhibits the reaction [Streptozocin results in decreased superoxide dismutase activity], in Pancreas (PMID 29233026)
- Pioglitazone inhibits the reaction [[Dietary Fats co-treated with Fructose] results in increased triglyceride biosynthetic process], in Serum (PMID 30343038)
- Pioglitazone inhibits the reaction [[Streptozocin co-treated with Dietary Fats] results in increased triglyceride biosynthetic process], in Plasma (PMID 27350165)
- geraniol promotes the reaction [Pioglitazone inhibits the reaction [Fructose results in decreased triglyceride homeostasis]], in Serum (PMID 25679220)
- geraniol promotes the reaction [Pioglitazone inhibits the reaction [[Fructose results in decreased triglyceride homeostasis] which results in increased abundance of Triglycerides]], in Serum (PMID 25679220)
- Pioglitazone inhibits the reaction [Fructose results in decreased triglyceride homeostasis], in Serum (PMID 25679220)
- Pioglitazone inhibits the reaction [[Fructose results in decreased triglyceride homeostasis] which results in increased abundance of Triglycerides], in Serum (PMID 25679220)
- Pioglitazone inhibits the reaction [[Streptozocin affects triglyceride metabolic process] which results in increased abundance of Triglycerides], in Plasma (PMID 37044004)
- [Pioglitazone co-treated with Dietary Fats co-treated with Fructose] results in increased white fat cell proliferation, in Adipose Tissue, White (PMID 30343038)
